Reaction: H2O + Quercetin 4'-O-glucoside <-> D-Glucose + Quercetin (SABIO-RK)
MetaNetX Reaction: MNXR151232

Ovis aries: glycosylceramidase (EC 3.2.1.62). Source: Dietary flavonoid and isoflavone glycosides are hydrolysed by the lactase site of lactase phlorizin hydrolase (PMID 10692580).
  - H2O + Quercetin 4'-O-glucoside => D-Glucose + Quercetin; tissue small intestine; pH 6, 37 °C; kcat/Km(Quercetin 4'-O-glucoside) 1.7e+05 M^-1 s^-1, concentration(Quercetin 4'-O-glucoside) 0 to 0.00025 M, Km(Quercetin 4'-O-glucoside) 4.4e-05 ± 7e-06 M, kcat 7.5 s^-1, Vmax 5.333e-05 ± 3e-06 mol s^-1 g^-1, concentration(unknown compound) 0.0001 mg/ml